Automatic matches of the figure's words to Homo sapiens gene names (unchecked): HDAC6, FH, VHL

Caption: Model illustrating the potential pathway from pseudohypoxia-induced cilia loss to increased cell proliferation and dysregulation of tumorigenesis relevant cilia-mediated signaling pathways in PCCs. Proteins where germline mutations in the gene predispose to PCC are in orange boxes. Aurora-A, Aurora-A kinase; FH, fumarate hydratase; H6, HDAC6; HIF, hypoxia-inducible factor; OH, hydroxyl group; P, phosphate group; PH, prolyl-hydroxylases; SDH, succinate dehydrogenase; VHL, von Hippel–Lindau protein.
Paper: Oncometabolite induced primary cilia loss in pheochromocytoma. Samuel M O’Toole, et al. Endocr Relat Cancer. 2019 Jan;26(1):165-180. PMC6215910, Figure 7
Pathway figure: Model illustrating the potential pathway from pseudohypoxia-induced cilia loss to increased cell proliferation and dysregulation of tumorigenesis relevant cilia-mediated signaling pathways in PCCs
